Relations of Homo sapiens MIR518E in Comparative Toxicogenomics Database, through Pathway Commons

MIR518E is affected by 17beta-estradiol [PMID 22113133]; benzo[a]pyrene [PMID 27901495]; progesterone [PMID 22950660].